glycitein
Mus musculus, Comparative Toxicogenomics Database, MeSH C086566

Glycitein results in increased activity of protein:
- Ahr (PMID 17869316)

Glycitein results in decreased activity of protein:
- Nos2 (PMID 11308324)

Interactions in context:
- glycitein inhibits the reaction [Lipopolysaccharides results in increased expression of NOS2 mRNA] (PMID 11308324)
- glycitein inhibits the reaction [Lipopolysaccharides results in increased expression of NOS2 protein] (PMID 11308324)
